EC 1.14.14.105: taxane 10beta-hydroxylase (BRENDA)
Synonyms: 5-alpha-taxadienol-10-beta-hydroxylase, cytochrome P450 reductase, EC 1.14.13.76, NADPH:cytochrome P450 reductase, oxygenase, taxane 10beta-mono-, taxa-4(20),11-dien-5alpha-yl acetate 10beta-hydroxylase, taxadien-5alpha-yl-acetate 10beta-hydroxylase, taxane 10beta-hydroxylase, taxane 10beta-monooxygenase, taxoid 10beta-hydroxylase, THY10b, Tm10BH
BRENDA pathways: taxol biosynthesis
KEGG pathways: Biosynthesis of secondary metabolites; Diterpenoid biosynthesis
MetaCyc pathways: taxol biosynthesis

Schoendorf, A.; Rithner, C.D.; Williams, R.M.; Croteau, R.B. Molecular cloning of a cytochrome P450 taxane 10beta-hydroxylase cDNA from Taxus and functional expression in yeast (2001), Proc. Natl. Acad. Sci. USA, 98, 1501-1506.
Organisms: Taxus sp.
Natural substrates and products: catalyzes early step in taxol biosynthesis
Substrates and products: taxa-4(20),11-dien-5alpha-yl acetate + [reduced NADPH-hemoprotein reductase] + O2 -> 10beta-hydroxytaxa-4(20),11-dien-5alpha-yl acetate + [oxidized NADPH-hemoprotein reductase] + H2O
Cofactors: cytochrome P450
KM: in vivo and in vitro assay in yeast for recombinant enzyme
Source tissue: cell culture

Jennewein, S.; Park, H.; DeJong, J.M.; Long, R.M.; Bollon, A.P.; Croteau, R.B. Coexpression in yeast of Taxus cytochrome P450 reductase with cytochrome P450 oxygenases involved in taxol biosynthesis (2005), Biotechnol. Bioeng., 89, 588-598.
Organisms: Taxus cuspidata
Protein: T10bH (Q9AXM6)
Natural substrates and products: taxadien-5alpha-yl acetate + [reduced NADPH-hemoprotein reductase] + O2 -> 10beta-hydroxytaxa-4(20),11-dien-5alpha-yl acetate + [oxidized NADPH-hemoprotein reductase] + H2O (the enzyme is involved in the taxol biosynthetic pathway, overview)
Substrates and products: cytochrome c + FAD + FMN + O2 -> ? (rat cytochrome b5); taxadien-5alpha-yl acetate + [reduced NADPH-hemoprotein reductase] + O2 -> 10beta-hydroxytaxa-4(20),11-dien-5alpha-yl acetate + [oxidized NADPH-hemoprotein reductase] + H2O
Cofactors: cytochrome P-450; FAD; FMN
Metals and ions: Fe2+ (heme iron)
Localisation: endoplasmic reticulum; microsome
Variants: construction of a truncated enzyme version
pH optimum: 7.7 (assay at)
Cloning: isolation and cloning of a single-copy gene, DNA and amino acid sequence determination and analysis, expression in insect cells, functional co-expression of full-length and truncated enzyme with taxoid 13beta-hydroxylase or with the organisms' taxoid 10beta-hydroxylase in Saccharomyces cerevisiae strain YPH499, subcloning in Escherichia coli; isolation and cloning of a single-copy gene, DNA and amino acid sequence determination and analysis, functional co-expression with the NADPH:cytochrome P450 reductase, also exhibiting taxoid 10beta-hydroxylase activity, in Saccharomyces cerevisiae strain YPH499, subcloning in Escherichia coli
Names used: cytochrome P450 reductase; NADPH:cytochrome P450 reductase; taxoid 10beta-hydroxylase

DeJong, J.H.; Liu, Y.; Bollon, A.P.; Long, R.M.; Jennewein, S.; Williams, D.; Croteau, R.B. Genetic engineering of taxol biosynthetic genes in Saccharomyces cerevisiae (2006), Biotechnol. Bioeng., 93, 212-224.
Organisms: Taxus sp.
Natural substrates and products: taxa-4(20),11(12)-dien-5alpha-yl acetate + [reduced NADPH-hemoprotein reductase] + O2 -> taxa-4(20),11(12)-dien-5alpha-yl acetyl-10beta-ol + [oxidized NADPH-hemoprotein reductase] + H2O (step in taxol biosynthesis, metabolite analysis and pathway overview)
Substrates and products: taxa-4(20),11(12)-dien-5alpha-yl acetate + [reduced NADPH-hemoprotein reductase] + O2 -> taxa-4(20),11(12)-dien-5alpha-yl acetyl-10beta-ol + [oxidized NADPH-hemoprotein reductase] + H2O (product: product identification and quantification by HPLC and GC-MS)
Cofactors: cytochrome P-450
pH optimum: 7.5 (assay at)
Temperature optimum: 31 °C (assay at)
Cloning: expression of the FLAG-tagged enzyme in Saccharomyces cerevisiae YPH499 cells, expression of the enzymes from and reconstruction of the taxol biosynthesis pathway 5 early steps by expression of the participating enzymes in yeast, overview
Purification: recombinant FLAG-tagged enzyme from Saccharomyces cerevisiae YPH499 cells
Names used: taxoid 10beta-hydroxylase; THY10b

Kai, G.; Jiang, J.; Zhao, D.; Zhao, L.; Zhang, L.; Li, Z.; Guo, B.; Sun, X.; Miao, Z.; Tang, K. Isolation and expression profile analysis of a new cDNA encoding 5-alpha-taxadienol-10-beta-hydroxylase from Taxus media (2006), J. Plant Biochem. Biotechnol., 15, 1-5.
Organisms: Taxus x media
Natural substrates and products: taxa-4(20),11(12)-dien-5alpha-yl acetate + [reduced NADPH-hemoprotein reductase] + O2 -> taxa-4(20),11(12)-dien-5alpha-yl acetyl-10beta-ol + [oxidized NADPH-hemoprotein reductase] + H2O (second P450-dependent step in taxol biosynthesis, regulation mechanism involving elicitors)
Substrates and products: taxa-4(20),11(12)-dien-5alpha-yl acetate + [reduced NADPH-hemoprotein reductase] + O2 -> taxa-4(20),11(12)-dien-5alpha-yl acetyl-10beta-ol + [oxidized NADPH-hemoprotein reductase] + H2O
Cofactors: cytochrome P-450
Activators (+): elicitors methyl jasmonate, AgNO3, and ammonium ceric sulfate all induce expression of the enzyme
Source tissue: leaf (young, strong expression level); tissue expression pattern, no expressionin fruits, overview; stem (weak expression level)
Subunits: x * 57000, about, amino acid sequence calculation
Molecular weight: 57000 Da (x * 57000, about, amino acid sequence calculation)
pI: 8.9 (amino acid sequence calculation)
Cloning: DNA and amino acid sequence determination and analysis
Names used: 5-alpha-taxadienol-10-beta-hydroxylase; Tm10BH